DUSP7: pathway-derived functional interactions
Reactome functional interaction network. Organism: Homo sapiens.

DUSP7 acts on [catalysis] MAPK1, MAPK3, MAPK7.
DUSP7 is inhibited by (-) [inhibition] DUSP3, VRK3.